Pathway figure: Cellular ganglioside metabolism and structure of GD2
Paper: Exploiting Gangliosides for the Therapy of Ewing’s Sarcoma and H3K27M-Mutant Diffuse Midline Glioma. Arthur Wingerter, et al. Cancers (Basel). 2021 Feb;13(3):520. PMC7866294, F1
Possible Homo sapiens genes, matched automatically to the figure's text: GAL, UGCG, ST8SIA3, B4GALNT1, B3GALT4

Caption: Cellular ganglioside metabolism and structure of GD2. (A). Cellular synthesis of the ganglioside GD2 starts with the synthesis of the lipid ceramide at the endoplasmic reticulum (ER). Transported to the Golgi apparatus (Golgi), it is converted by the glucosylceramide synthase (UGCG, 1) and subsequently luminal acting glycosyltransferases (2) into GD2 before it reaches the plasma membrane (PM) by vesicular transport from the trans Golgi network (TGN). Exposed to the outer leaflet of the PM, it may facilitate cell–cell contacts or modulate laterally the activity of plasma membrane proteins. Concentration of GD2 at the PM is further regulated by endocytic uptake of GD2, transport to early endosomes (EE), and stepwise lysosomal degradation into its sugar building blocks, free fatty acids, and sphingosine (3). The latter can be used again by the salvage pathway for production of ceramide at the ER. (B). Chemical structure of the ganglioside GD2 showing its lipophilic ceramide anchor, which is composed of a sphingoid base (blue) and a fatty acid (red), and the polar glycan head group. The latter is composed of a neutral core trisaccharide containing a terminal N-acetyl galactosamine (GalNAc) linked to a galactose (Gal), which is bound to the ceramide connected glucose (Glc). This trisaccharide is extended by two N-acetyl neuraminic acids (NeuNAc) attached to the galactosyl residue. (C). Combinatorial biosynthesis of gangliosides including GD2 (on green background) begins with the condensation of UDP-glucose and ceramide (Cer) to form glucosylceramide (GlcCer). This step is catalyzed by the glucosylceramide synthase (UGCG), which is inhibited by the small molecular compounds Eliglustat and Miglustat. By further glycosyl transferases (B4GALT5/6, ST3GAL5, ST8SIA1, and ST8SIA3/5) GlcCer is converted to lactosylceramide (LacCer) and the gangliosides GM3, GD3, and GT3, all of which are substrates for the GalNAc transferase B4GALNT1, leading to more complex structures GA2, GM2, GD2, and GT2. The latter may then be glycosylated by the galactosyl transferase B3GALT4 to produce GA1, GM1a, GD1b, and GT1c. GM1a, GD1b, and GT1c as well as GD1a (not included into scheme) are the main gangliosides of the brain. Lysosomal degradation of gangliosides is a stepwise process leading finally again to GlcCer, which is cleaved by lysosomal glucocerebrosidase (GBA). Deficiency of GBA causes the lysosmal storage disease Gaucher’s Disease. Substrate deprivation therapy with Eliglustat or Miglustat by inhibiting UGCG is one possibility to treat Gaucher’s Disease.
